MIBiG BGC0000019: angolamycin

Organism: Bacillus sp. HIL-Y85/54728 (NCBI taxon 69002)
Biosynthetic class: PKS
Locus: AJ250862.2. Evidence linking the locus to the compound: Heterologous expression [doi:10.1128/aem.66.6.2565-2571.2000]; Heterologous expression [doi:10.1371/journal.pone.0022389]
Annotation: completeness unknown, quality questionable.

Compounds
angolamycin: C46H77NO17, 915.5192 Da; SMILES CCC1C(C2C(O2)(/C=C/C(=O)C(CC(C(C(C(CC(=O)O1)O)C)OC3CC(C(C(O3)C)OC4CC(C(C(O4)C)O)(C)O)N(C)C)CC=O)C)C)COC5C(C(C(C(O5)C)O)OC)OC; bioactivity: Antibiotic (antibacterial); structure evidence: MS/MS [doi:10.7164/antibiotics.45.1231]; Other (IR) [doi:10.1021/ja01631a070]; database ids pubchem:6438267

Genes, in cluster order
ABW91149.1 (447 aa, + strand): NDP-hexose 3,4-isomerase. predicted role: biosynthetic, additional; domains p450
ABW91150.1 (424 aa, + strand): glycosyltransferase. predicted role: biosynthetic, additional; domains MGT
ABW91151.1 (240 aa, + strand): N-methyltransferase. predicted role: biosynthetic, additional
ABW91152.1 (454 aa, + strand): crotonyl CoA reductase. predicted role: biosynthetic, additional; domain order PKS_ER
ABW91153.1 (641 aa, + strand): putative regulatory protein
ABW91154.1 (414 aa, - strand): putative regulatory protein
ABW91155.1 (327 aa, + strand): NDP-hexose 4-ketoreductase. predicted role: biosynthetic, additional; domains RmlD_sub_bind
ABW91156.1 (334 aa, + strand): 4-keto-6-deoxy NDP-hexose 2,3-reductase. predicted role: biosynthetic, additional
ABW91157.1 (410 aa, - strand): NDP-hexose 3-C-methyltransferase
ABW91158.1 (404 aa, + strand): glycosyltransferase. predicted role: biosynthetic, additional; domains MGT
ABW91159.1 (202 aa, + strand): NDP-hexose 3,5-epimerase. predicted role: biosynthetic, additional; domains dTDP_sugar_isom
ABW91160.1 (367 aa, + strand): transaldolase
ABW91161.1 (577 aa, - strand): exporter/resistance protein. predicted role: transport

References: doi:10.1128/aem.66.6.2565-2571.2000, doi:10.1371/journal.pone.0022389, doi:10.7164/antibiotics.45.1231, doi:10.1021/ja01631a070